Ligand: sinefungin
Type: natural product

Targets:
- CoV 2'-O-methyltransferase (inhibitor, inhibition; pIC50 5.5; sars-cov-2; PMID 33874769)
- CoV Non-structural protein 16 (inhibitor, inhibition; pIC50 6.1; sars-cov; PMID 32709887)